Kinetic measurements of one enzymatic reaction
Homo sapiens: aldehyde dehydrogenase (NAD+) (EC 1.2.1.3). Source: Kinetics and Specificity of Human Liver Aldehyde Dehydrogenases toward Aliphatic, Aromatic, and Fused Polycyclic Aldehydes (PMID 8605195).
  - forward direction; tissue liver; pH 9.5, 25 °C; Km(5-Bromo-1-naphthaldehyde) 2.5e-09 ± 3e-10 M, kcat 0.1583 ± 0.02667 s^-1
Homo sapiens: aldehyde dehydrogenase (NAD+) (EC 1.2.1.3), ALDH2 (P05091). Source: Kinetics and Specificity of Human Liver Aldehyde Dehydrogenases toward Aliphatic, Aromatic, and Fused Polycyclic Aldehydes (PMID 8605195).
  - forward direction; tissue liver; pH 9.5, 25 °C; Km(5-Bromo-1-naphthaldehyde) 4e-08 ± 9e-11 M, kcat 0.25 ± 0.05 s^-1

Reaction: NAD+ + H2O + 5-Bromo-1-naphthaldehyde <-> NADH + H+ + 5-Bromo-1-naphthoate (SABIO-RK)